# glycine receptor α2 subunit
Class: ligand-gated ion channel
Family: Glycine receptors
Genes: human GLRA2; mouse Glra2; rat Glra2

Ligands:
1. Endogenous: Cu2+ (allosteric modulator, inhibition, non-selective; pIC50 4.8; human; endogenous)
2. Endogenous: Zn2+ (allosteric modulator, inhibition, non-selective; pIC50 3.4; human; endogenous)
3. Endogenous: Zn2+ (allosteric modulator, potentiation, non-selective; pEC50 6.3; human; endogenous; not affected by β subunit co-expression)
4. Approved drug: Δ9-tetrahydrocannabinol (allosteric modulator, potentiation, selective; pEC50 6.0; human; ~230% potentiation)
5. Approved drug: colchicine (antagonist, selective; pIC50 4.2; human)
6. Approved drug: tropisetron (antagonist, selective; pKi 4.9; human)
7. 5,7-dichlorokynurenic acid (antagonist, selective; pIC50 3.7; human)
8. HU-210 (antagonist, selective; pIC50 7.0; human)
9. PMBA (antagonist, selective; human)
10. WIN55212-2 (antagonist, selective; pIC50 6.7; human)
11. [3H]strychnine (antagonist, non-selective; human)
12. bilobalide (antagonist, selective; pIC50 5.1; human)
13. ginkgolide X (antagonist, selective; pIC50 5.6; human)
14. onternabez (antagonist, selective; pIC50 6.0; human)
15. pregnenolone sulphate (antagonist, selective; pKi 5.3; human)
16. strychnine (antagonist, selective; human)
17. cyanotriphenylborate (channel blocker, non-selective; pIC50 4.7; human; PMID 8090751)
18. ginkgolide B (channel blocker, non-selective; pIC50 4.9-5.4; human)
19. picrotin (channel blocker, non-selective; pIC50 4.9; human)
20. picrotoxin (channel blocker, non-selective; pIC50 5.6; human)
21. picrotoxinin (channel blocker, non-selective; pIC50 6.4; human)

Rank order of potency: glycine > β-alanine > taurine (Human)
Rank order of potency: glycine > β-alanine > taurine (None)